GWAS hits in the IGF-1 pathway
GWAS of three molecular traits highlights core genes and pathways alongside a highly polygenic background. Nasa Sinnott-Armstrong, et al. eLife. 2021;10:e58615. PMC7884075, F4

Bolded and colored gene names indicate that the gene is within 100 kb of a genome-wide signficant hit. Gray names indicate absence of a genome-wide signficant hit; gray numbers indicate that multiple genes in the same part of the pathway with no hit. Superscript numbers indicate that multiple genes are located within the same locus and hence may not have independent hits. (A) Upstream pathway that controls regulation of IGF-1 secretion into the bloodstream. (B) Downstream pathway that controls regulation of IGF-1 response.

Automatic matches of the figure's words to Homo sapiens gene names (unchecked): IGF1, GHSR, GH1, GH2, GHR, STAT3, SOCS2, SH2B1, THRA, IGFBP3, IGFALS, INS, INSL4, IGF2, INSL6, INS-IGF2, IGF1R, IGF2R, IRS1, SHC1, MRAS, PTEN, RASA2, PI15, PI3, RIN2, RAB26, RAB3D, RAB3IL1, RABEP2
